ALDOC
Organism: Homo sapiens
Identifier: P09972
Protein name: Fructose-bisphosphate aldolase C

Regulation collected from pathway and interaction resources:
ARNT+HIF1A complex activates ALDOC [SPIKE; PMID 14517667]
FOXM1 (Forkhead box protein M1) induces transcription of ALDOC [ExTRI, NTNU.Curated; PMID 9602135]
SP1 (Transcription factor Sp1) induces transcription of ALDOC [ExTRI, TFactS; PMID 8620889]
Binding partners, no direction known: ALDOA [HINT, InnateDB, IntAct; PMID 25910212, 26496610, 33961781, 25416956, 28514442, 31515488]; CFTR [HINT, IntAct; PMID 29924966, 35156780]; LNX1 [HuRI, IntAct; PMID 25416956, 32296183]

Intercellular roles and location: ecm, extracellular, intracellular